A KEGG ortholog group

Functional classification
KEGG Orthology (KO) > Brite Hierarchies > Protein families: signaling and cellular processes > Prokaryotic defense system
Prokaryotic defense system > Toxin-antitoxin system (TA system) > Type II TA system > YafQ-dinJ

Name of this ortholog: mRNA interferase YafQ
KEGG ortholog K19157
Symbol: yafQ
EC: 3.1.-.-

Genes in model organisms
Escherichia coli K-12 MG1655: yafQ

Cross-references
COG: COG3041

References
Motiejunaite R et al. Escherichia coli dinJ-yafQ genes act as a toxin-antitoxin module. FEMS Microbiol Lett 268:112-9 (2007) doi:10.1111/j.1574-6968.2006.00563.x
